4-Methyl-2,4-bis-(p-hydroxyphenyl)pent-1-ene
KEGG compound C13625

## Properties
- Formula: C18H20O2
- Exact mass: 268.1463
- Mol weight: 268.35

## Reactions
- 2 Bisphenol A <=> 4-Methyl-2,4-bis-(p-hydroxyphenyl)pent-1-ene (R06880)

## Pathways
- Bisphenol degradation (map00363)
- Microbial metabolism in diverse environments (map01120)

## Cross-references
- CAS: 13464-24-9
- PubChem: 586243
- ChEBI: 31129
- NIKKAJI: J53.476E
